mir26a-1 (ZFIN:ZDB-MIRNAG-050103-12)
GO-CAM causal activity model. Organism: Danio rerio.

Annotated activities:
- dre-mir-26a-1 has no recorded molecular function [no data found: GO_REF:0000015]
- dre-mir-26a-1 acts causally upstream of or within miRNA-mediated post-transcriptional gene silencing [author statement without traceable support: PMID 15774722]
Other statements:
- dre-mir-26a-1 has no recorded location [no data found: GO_REF:0000015]